Targets of HFI1
Saccharomyces cerevisiae S288C, Saccharomyces Genome Database

Regulator gene: YPL254W, Hfi1p

Targets (406):
- YNCB0013W (tQ(UUG)B), tRNA-Gln: microarray RNA expression level
- TFC3 (YAL001C), transcription factor TFIIIC subunit TFC3: microarray RNA expression level
- EFB1 (YAL003W), translation elongation factor 1 subunit beta: microarray RNA expression level
- ERP2 (YAL007C), Erp2p: microarray RNA expression level
- MYO4 (YAL029C), myosin 4: chromatin immunoprecipitation-chip, cellular response to heat
- ACS1 (YAL054C), acetate--CoA ligase 1: chromatin immunoprecipitation-chip, cellular response to heat
- YAR009C, truncated gag-pol fusion protein: microarray RNA expression level
- YAR010C, gag protein: chromatin immunoprecipitation-chip, cellular response to heat; microarray RNA expression level
- KIN3 (YAR018C), serine/threonine protein kinase KIN3: chromatin immunoprecipitation-chip, cellular response to heat
- PHO11 (YAR071W), acid phosphatase PHO11: microarray RNA expression level
- UTP20 (YBL004W), Utp20p: microarray RNA expression level
- YBL005W-A, gag protein: microarray RNA expression level
- YBL005W-B, gag-pol fusion protein: microarray RNA expression level
- HEK2 (YBL032W), Hek2p: chromatin immunoprecipitation-chip, cellular response to heat
- RIB1 (YBL033C), GTP cyclohydrolase II: chromatin immunoprecipitation-chip, cellular response to heat
- SAS3 (YBL052C), histone acetyltransferase: chromatin immunoprecipitation-chip, cellular response to heat
- RPS8A (YBL072C), 40S ribosomal protein eS8 RPS8A: microarray RNA expression level
- RPL32 (YBL092W), 60S ribosomal protein eL32 RPL32: microarray RNA expression level
- YBR012W-A, gag protein: microarray RNA expression level
- YBR012W-B, gag-pol fusion protein: chromatin immunoprecipitation-chip, cellular response to heat; microarray RNA expression level
- REB1 (YBR049C), DNA-binding protein REB1: chromatin immunoprecipitation-chip, cellular response to heat
- YRO2 (YBR054W), Yro2p: microarray RNA expression level
- BAP2 (YBR068C), branched-chain amino acid permease BAP2: chromatin immunoprecipitation-chip, cellular response to heat; microarray RNA expression level
- TAT1 (YBR069C), amino acid transporter TAT1: microarray RNA expression level
- ALG14 (YBR070C), N-acetylglucosaminyldiphosphodolichol N-acetylglucosaminyltransferase anchoring subunit ALG14: chromatin immunoprecipitation-chip, cellular response to heat
- YBR071W, uncharacterized protein: microarray RNA expression level
- SLM4 (YBR077C), Slm4p: chromatin immunoprecipitation-chip, cellular response to heat
- ECM33 (YBR078W), Ecm33p: chromatin immunoprecipitation-chip, cellular response to heat
- TEC1 (YBR083W), Tec1p: microarray RNA expression level
- PHO3 (YBR092C), acid phosphatase PHO3: microarray RNA expression level
- PHO5 (YBR093C), acid phosphatase PHO5: microarray RNA expression level
- HSL7 (YBR133C), protein arginine N-methyltransferase: chromatin immunoprecipitation-chip, cellular response to heat
- CKS1 (YBR135W), cyclin-dependent protein kinase regulatory subunit CKS1: chromatin immunoprecipitation-chip, cellular response to heat
- YBR138C, uncharacterized protein: chromatin immunoprecipitation-chip, cellular response to heat
- ATG42 (YBR139W), carboxypeptidase C: chromatin immunoprecipitation-chip, cellular response to heat
- ADH5 (YBR145W), alcohol dehydrogenase ADH5: microarray RNA expression level
- AMN1 (YBR158W), Amn1p: microarray RNA expression level
- SSE2 (YBR169C), adenyl-nucleotide exchange factor SSE2: microarray RNA expression level
- EHT1 (YBR177C), medium-chain fatty acid ethyl ester synthase/esterase: microarray RNA expression level
- GDT1 (YBR187W), putative ribosome biosynthesis protein GDT1: microarray RNA expression level
- RPS9B (YBR189W), 40S ribosomal protein uS4 RPS9B: microarray RNA expression level
- RPL21A (YBR191W), 60S ribosomal protein eL21 RPL21A: microarray RNA expression level
- MCM7 (YBR202W), DNA replication licensing factor MCM7: chromatin immunoprecipitation-chip, cellular response to heat
- GPX2 (YBR244W), glutathione peroxidase GPX2: microarray RNA expression level
- YBR287W, uncharacterized protein: microarray RNA expression level
- PHO89 (YBR296C), Pho89p: microarray RNA expression level
- YCL020W, gag protein: microarray RNA expression level
- KTA1 (YCL049C), K62 aerolysin-like protein KTA1: microarray RNA expression level
- FYV5 (YCL058C), Fyv5p: microarray RNA expression level
- VAC17 (YCL063W), Vac17p: chromatin immunoprecipitation-chip, cellular response to heat
- CHA1 (YCL064C), L-serine/L-threonine ammonia-lyase CHA1: microarray RNA expression level
- CDC10 (YCR002C), septin CDC10: chromatin immunoprecipitation-chip, cellular response to heat
- YCP4 (YCR004C), flavodoxin-like fold family protein: microarray RNA expression level
- CIT2 (YCR005C), citrate (Si)-synthase CIT2: chromatin immunoprecipitation-chip, cellular response to heat; microarray RNA expression level
- HSP30 (YCR021C), Hsp30p: microarray RNA expression level
- PHO87 (YCR037C), SPX domain-containing inorganic phosphate transporter: microarray RNA expression level
- CSM1 (YCR086W), Csm1p: chromatin immunoprecipitation-chip, cellular response to heat
- GPD1 (YDL022W), glycerol-3-phosphate dehydrogenase (NAD(+)) GPD1: microarray RNA expression level
- YDL023C: microarray RNA expression level
- BSC1 (YDL037C), Bsc1p: microarray RNA expression level
- BDF2 (YDL070W), Bdf2p: microarray RNA expression level
- RPL31A (YDL075W), 60S ribosomal protein eL31 RPL31A: microarray RNA expression level
- RPL13A (YDL082W), 60S ribosomal protein eL13 RPL13A: microarray RNA expression level
- RPS16B (YDL083C), 40S ribosomal protein uS9 RPS16B: microarray RNA expression level
- RPL35B (YDL136W), 60S ribosomal protein uL29 RPL35B: microarray RNA expression level
- GDH2 (YDL215C), glutamate dehydrogenase (NAD(+)): chromatin immunoprecipitation-chip, cellular response to heat
- BRE4 (YDL231C), Bre4p: microarray RNA expression level
- RPL4B (YDR012W), 60S ribosomal protein uL4 RPL4B: microarray RNA expression level
- YDR034C-C, gag protein: microarray RNA expression level
- YDR034C-D, gag-pol fusion protein: microarray RNA expression level
- BAP3 (YDR046C), amino acid transporter BAP3: chromatin immunoprecipitation-chip, cellular response to heat
- TPI1 (YDR050C), triose-phosphate isomerase TPI1: microarray RNA expression level
- IPT1 (YDR072C), inositolphosphotransferase: microarray RNA expression level
- SED1 (YDR077W), Sed1p: chromatin immunoprecipitation-chip, cellular response to heat; microarray RNA expression level
- YDR098C-A, gag protein: microarray RNA expression level
- YDR098C-B, gag-pol fusion protein: microarray RNA expression level
- SWI5 (YDR146C), DNA-binding transcription factor SWI5: chromatin immunoprecipitation-chip, cellular response to heat
- YDR170W-A, gag protein: microarray RNA expression level
- YDR210W-A, gag protein: microarray RNA expression level
- YDR210W-B, gag-pol fusion protein: microarray RNA expression level
- YDR222W, uncharacterized protein: microarray RNA expression level
- HTA1 (YDR225W), histone H2A: microarray RNA expression level
- YDR261C-C, gag protein: microarray RNA expression level
- YDR261C-D, gag-pol fusion protein: microarray RNA expression level
- YDR261W-A, gag protein: microarray RNA expression level
- PMP3 (YDR276C), Pmp3p: microarray RNA expression level
- PHM6 (YDR281C), Phm6p: microarray RNA expression level
- GIC2 (YDR309C), Gic2p: chromatin immunoprecipitation-chip, cellular response to heat
- YDR316W-B, gag-pol fusion protein: microarray RNA expression level
- UTP4 (YDR324C), small subunit rRNA maturation protein UTP4: chromatin immunoprecipitation-chip, cellular response to heat
- YCG1 (YDR325W), condensin subunit YCG1: chromatin immunoprecipitation-chip, cellular response to heat
- HXT6 (YDR343C), hexose transporter HXT6: microarray RNA expression level
- HXT3 (YDR345C), hexose transporter HXT3: chromatin immunoprecipitation-chip, cellular response to heat; microarray RNA expression level
- YDR365W-B, gag-pol fusion protein: microarray RNA expression level
- MOR1 (YDR366C), Mor1p: microarray RNA expression level
- SDH6 (YDR379C-A), Sdh6p: chromatin immunoprecipitation-chip, cellular response to heat
- ATO3 (YDR384C), putative ammonium permease ATO3: microarray RNA expression level
- APT2 (YDR441C), adenine phosphoribosyltransferase APT2: chromatin immunoprecipitation-chip, cellular response to heat
- RPS18A (YDR450W), 40S ribosomal protein uS13 RPS18A: microarray RNA expression level
- YHP1 (YDR451C), Yhp1p: chromatin immunoprecipitation-chip, cellular response to heat
- PPN1 (YDR452W), endopolyphosphatase: chromatin immunoprecipitation-chip, cellular response to heat; microarray RNA expression level
- MFA1 (YDR461W), mating pheromone a: microarray RNA expression level
- GNP1 (YDR508C), glutamine permease GNP1: chromatin immunoprecipitation-chip, cellular response to heat
- SMT3 (YDR510W), SUMO family protein SMT3: chromatin immunoprecipitation-chip, cellular response to heat
- PMP2 (YEL017C-A), proteolipid ATPase: chromatin immunoprecipitation-chip, cellular response to heat
- GTT3 (YEL017W), Gtt3p: chromatin immunoprecipitation-chip, cellular response to heat
- HYP2 (YEL034W), translation elongation factor eIF-5A: microarray RNA expression level
- FRD1 (YEL047C), fumarate reductase: microarray RNA expression level
- MNN1 (YER001W), alpha-1,3-mannosyltransferase MNN1: microarray RNA expression level
- YPT31 (YER031C), Rab family GTPase YPT31: chromatin immunoprecipitation-chip, cellular response to heat
- FIR1 (YER032W), Fir1p: chromatin immunoprecipitation-chip, cellular response to heat
- YER034W, uncharacterized protein: chromatin immunoprecipitation-chip, cellular response to heat
- EDC2 (YER035W), Edc2p: microarray RNA expression level
- ARB1 (YER036C), ATP-binding cassette family ATPase ARB1: microarray RNA expression level
- HIS1 (YER055C), ATP phosphoribosyltransferase: microarray RNA expression level
- FCY2 (YER056C), purine-cytosine permease: microarray RNA expression level
- RPL34A (YER056C-A), 60S ribosomal protein eL34 RPL34A: microarray RNA expression level
- GPP2 (YER062C), glycerol-1-phosphatase GPP2: microarray RNA expression level
- RNR1 (YER070W), ribonucleotide-diphosphate reductase subunit RNR1: microarray RNA expression level
- VTC1 (YER072W), Vtc1p: microarray RNA expression level
- SER3 (YER081W), phosphoglycerate dehydrogenase SER3: microarray RNA expression level
- RPS8B (YER102W), 40S ribosomal protein eS8 RPS8B: microarray RNA expression level
- SSA4 (YER103W), Hsp70 family chaperone SSA4: chromatin immunoprecipitation-chip, cellular response to heat
- RTT105 (YER104W), Rtt105p: chromatin immunoprecipitation-chip, cellular response to heat
- RPS26B (YER131W), 40S ribosomal protein eS26 RPS26B: microarray RNA expression level
- YER137C-A, gag protein: microarray RNA expression level
- YER138C, gag-pol fusion protein: microarray RNA expression level
- YER138W-A, uncharacterized protein: chromatin immunoprecipitation-chip, cellular response to heat; microarray RNA expression level
- FTR1 (YER145C), high-affinity iron permease FTR1: microarray RNA expression level
- YER159C-A, gag protein: microarray RNA expression level
- BMH1 (YER177W), 14-3-3 family protein BMH1: microarray RNA expression level
- YFL002W-A, gag-pol fusion protein: microarray RNA expression level
- YFL002W-B, gag protein: microarray RNA expression level
- GAT1 (YFL021W), Gat1p: chromatin immunoprecipitation-chip, cellular response to heat
- STE2 (YFL026W), alpha-factor pheromone receptor STE2: microarray RNA expression level
- MET10 (YFR030W), sulfite reductase subunit alpha: microarray RNA expression level
- IRC7 (YFR055W), cysteine-S-conjugate beta-lyase IRC7: microarray RNA expression level
- SCW11 (YGL028C), putative glucan endo-1,3-beta-D-glucosidase: microarray RNA expression level
- RPL24A (YGL031C), 60S ribosomal protein eL24 RPL24A: microarray RNA expression level
- AGA2 (YGL032C), Aga2p: microarray RNA expression level
- HOP2 (YGL033W), Hop2p: microarray RNA expression level
- MIG1 (YGL035C), transcription factor MIG1: chromatin immunoprecipitation-chip, cellular response to heat
- YGL039W, carbonyl reductase (NADPH-dependent): microarray RNA expression level
- RPL9A (YGL147C), 60S ribosomal protein uL6 RPL9A: microarray RNA expression level
- YGR027W-A, gag protein: microarray RNA expression level
- YGR027W-B, gag-pol fusion protein: chromatin immunoprecipitation-chip, cellular response to heat; microarray RNA expression level
- RPL26B (YGR034W), 60S ribosomal protein uL24 RPL26B: microarray RNA expression level
- YGR035C, uncharacterized protein: microarray RNA expression level
- YGR038C-A, gag protein: microarray RNA expression level
- YGR038C-B, gag-pol fusion protein: microarray RNA expression level
- RME1 (YGR044C), Rme1p: microarray RNA expression level
- TFC4 (YGR047C), transcription factor TFIIIC subunit TFC4: chromatin immunoprecipitation-chip, cellular response to heat
- PIL1 (YGR086C), lipid-binding protein PIL1: microarray RNA expression level
- CLB1 (YGR108W), B-type cyclin CLB1: microarray RNA expression level
- TPO2 (YGR138C), spermine transporter: microarray RNA expression level
- CYS4 (YGR155W), cystathionine beta-synthase CYS4: microarray RNA expression level
- NSR1 (YGR159C), Nsr1p: microarray RNA expression level
- YGR160W: microarray RNA expression level
- YGR161C-C, gag protein: chromatin immunoprecipitation-chip, cellular response to heat; microarray RNA expression level
- YGR161C-D, gag-pol fusion protein: chromatin immunoprecipitation-chip, cellular response to heat; microarray RNA expression level
- YGR161W-A, gag protein: microarray RNA expression level
- YGR161W-B, gag-pol fusion protein: microarray RNA expression level
- BNS1 (YGR230W), Bns1p: chromatin immunoprecipitation-chip, cellular response to heat
- YHB1 (YGR234W), flavohemoglobin: microarray RNA expression level
- RPL14B (YHL001W), 60S ribosomal protein eL14 RPL14B: microarray RNA expression level
- RPS20 (YHL015W), 40S ribosomal protein uS10 RPS20: microarray RNA expression level
- WSC4 (YHL028W), Wsc4p: chromatin immunoprecipitation-chip, cellular response to heat
- GPA1 (YHR005C), guanine nucleotide-binding protein subunit alpha: microarray RNA expression level
- YHR022C-A, uncharacterized protein: chromatin immunoprecipitation-chip, cellular response to heat
- MYO1 (YHR023W), myosin 1: chromatin immunoprecipitation-chip, cellular response to heat
- PCL5 (YHR071W), Pcl5p: microarray RNA expression level
- HXT1 (YHR094C), hexose transporter HXT1: chromatin immunoprecipitation-chip, cellular response to heat; microarray RNA expression level
- YHR112C, putative cystathionine beta-lyase: microarray RNA expression level
- ARO9 (YHR137W), aromatic-amino-acid:2-oxoglutarate transaminase: microarray RNA expression level
- RPL42B (YHR141C), 60S ribosomal protein eL42 RPL42B: microarray RNA expression level
- DSE2 (YHR143W), Dse2p: microarray RNA expression level
- MTC6 (YHR151C), Mtc6p: chromatin immunoprecipitation-chip, cellular response to heat
- SPO12 (YHR152W), Spo12p: chromatin immunoprecipitation-chip, cellular response to heat
- MPC2 (YHR162W), mitochondrial pyruvate carrier: microarray RNA expression level
- YHR214C-B, gag-pol fusion protein: chromatin immunoprecipitation-chip, cellular response to heat; microarray RNA expression level
- YHR214C-C, gag protein: microarray RNA expression level
- PHO12 (YHR215W), acid phosphatase PHO12: microarray RNA expression level
- TIR3 (YIL011W), Tir3p: chromatin immunoprecipitation-chip, cellular response to heat
- BAR1 (YIL015W), aspartyl protease BAR1: microarray RNA expression level
- RPL34B (YIL052C), 60S ribosomal protein eL34 RPL34B: microarray RNA expression level
- GPP1 (YIL053W), glycerol-1-phosphatase GPP1: microarray RNA expression level
- YIL060W, uncharacterized protein: microarray RNA expression level
- SHQ1 (YIL104C), Hsp90 cochaperone SHQ1: microarray RNA expression level
- PRM5 (YIL117C), pheromone-regulated protein PRM5: microarray RNA expression level
- RHO3 (YIL118W), Rho family GTPase RHO3: chromatin immunoprecipitation-chip, cellular response to heat
- RPI1 (YIL119C), Rpi1p: chromatin immunoprecipitation-chip, cellular response to heat; microarray RNA expression level
- QDR2 (YIL121W), cation transporter: microarray RNA expression level
- STH1 (YIL126W), RSC chromatin remodeling complex ATPase subunit STH1: microarray RNA expression level
- TPM2 (YIL138C), tropomyosin TPM2: microarray RNA expression level
- GUT2 (YIL155C), glycerol-3-phosphate dehydrogenase: microarray RNA expression level
- AIM20 (YIL158W), Aim20p: chromatin immunoprecipitation-chip, cellular response to heat
- IMA3 (YIL172C), oligo-1,6-glucosidase IMA3: microarray RNA expression level
- MAD3 (YJL013C), Mad3p: microarray RNA expression level
- IRC8 (YJL051W), Irc8p: chromatin immunoprecipitation-chip, cellular response to heat
- TOK1 (YJL093C), Tok1p: chromatin immunoprecipitation-chip, cellular response to heat
- YJL118W, uncharacterized protein: chromatin immunoprecipitation-chip, cellular response to heat
- CIS3 (YJL158C), Cis3p: chromatin immunoprecipitation-chip, cellular response to heat; microarray RNA expression level
- HSP150 (YJL159W), heat shock protein HSP150: chromatin immunoprecipitation-chip, cellular response to heat
- RPS22A (YJL190C), 40S ribosomal protein uS8 RPS22A: microarray RNA expression level
- CDC6 (YJL194W), AAA family ATPase CDC6: chromatin immunoprecipitation-chip, cellular response to heat
- ELO1 (YJL196C), fatty acid elongase ELO1: chromatin immunoprecipitation-chip, cellular response to heat
- REE1 (YJL217W), Ree1p: microarray RNA expression level
- ILV3 (YJR016C), dihydroxy-acid dehydratase ILV3: microarray RNA expression level
- YJR026W, gag protein: microarray RNA expression level
- YJR027W, gag-pol fusion protein: chromatin immunoprecipitation-chip, cellular response to heat; microarray RNA expression level
- YJR028W, gag protein: microarray RNA expression level
- YJR029W, gag-pol fusion protein: microarray RNA expression level
- ANB1 (YJR047C), translation elongation factor eIF-5A: microarray RNA expression level
- TMH11 (YJR085C), Tmh11p: microarray RNA expression level
- JSN1 (YJR091C), Jsn1p: chromatin immunoprecipitation-chip, cellular response to heat
- BUD4 (YJR092W), Bud4p: chromatin immunoprecipitation-chip, cellular response to heat
- SOD1 (YJR104C), superoxide dismutase SOD1: microarray RNA expression level
- CPA2 (YJR109C), carbamoyl-phosphate synthase (glutamine-hydrolyzing) CPA2: chromatin immunoprecipitation-chip, cellular response to heat
- YMR1 (YJR110W), phosphatidylinositol-3-phosphatase YMR1: chromatin immunoprecipitation-chip, cellular response to heat
- HMS2 (YJR147W), Hms2p: microarray RNA expression level
- BAT2 (YJR148W), branched-chain-amino-acid transaminase BAT2: microarray RNA expression level
- THI11 (YJR156C), 4-amino-5-hydroxymethyl-2-methylpyrimidine phosphate synthase: microarray RNA expression level
- MAE1 (YKL029C), malate dehydrogenase (oxaloacetate-decarboxylating): microarray RNA expression level
- YKL030W: microarray RNA expression level
- PHD1 (YKL043W), Phd1p: microarray RNA expression level
- SFK1 (YKL051W), Sfk1p: microarray RNA expression level
- DEF1 (YKL054C), DNA damage-responsive RNA polymerase-degradation factor DEF1: chromatin immunoprecipitation-chip, cellular response to heat
- TMA19 (YKL056C), Tma19p: microarray RNA expression level
- FBA1 (YKL060C), fructose-bisphosphate aldolase FBA1: microarray RNA expression level
- YKL063C, uncharacterized protein: chromatin immunoprecipitation-chip, cellular response to heat
- CWP1 (YKL096W), Cwp1p: chromatin immunoprecipitation-chip, cellular response to heat; microarray RNA expression level
- CWP2 (YKL096W-A), Cwp2p: chromatin immunoprecipitation-chip, cellular response to heat; microarray RNA expression level
- YKL097C, uncharacterized protein: microarray RNA expression level
- OAC1 (YKL120W), Oac1p: microarray RNA expression level
- DBR1 (YKL149C), RNA lariat debranching enzyme: chromatin immunoprecipitation-chip, cellular response to heat
- RPS27A (YKL156W), 40S ribosomal protein eS27 RPS27A: microarray RNA expression level
- RPL17A (YKL180W), 60S ribosomal protein uL22 RPL17A: microarray RNA expression level
- URA1 (YKL216W), dihydroorotate dehydrogenase: microarray RNA expression level
- UTH1 (YKR042W), SUN family protein UTH1: chromatin immunoprecipitation-chip, cellular response to heat
- YLL066W-B, uncharacterized protein: chromatin immunoprecipitation-chip, cellular response to heat
- YLR035C-A, gag-pol fusion protein: microarray RNA expression level
- BUD28 (YLR062C), Dubious open reading frame; unlikely to encode a functional protein, based on available experimental and comparative sequence data; not conserved in closely related Saccharomyces species; 98% of ORF overlaps the verified gene RPL22A; diploid mutant displays a weak budding pattern phenotype in a systematic assay: microarray RNA expression level
- RAX2 (YLR084C), Rax2p: chromatin immunoprecipitation-chip, cellular response to heat
- XDJ1 (YLR090W), Xdj1p: chromatin immunoprecipitation-chip, cellular response to heat
- AHP1 (YLR109W), thioredoxin peroxidase AHP1: microarray RNA expression level
- CCW12 (YLR110C), Ccw12p: chromatin immunoprecipitation-chip, cellular response to heat
- YPS1 (YLR120C), aspartyl protease: microarray RNA expression level
- ZRT2 (YLR130C), low-affinity Zn(2+) transporter ZRT2: microarray RNA expression level
- ACE2 (YLR131C), DNA-binding transcription factor ACE2: chromatin immunoprecipitation-chip, cellular response to heat
- YLR157C-A, gag protein: microarray RNA expression level
- YLR157C-B, gag-pol fusion protein: microarray RNA expression level
- ATG26 (YLR189C), sterol 3-beta-glucosyltransferase: chromatin immunoprecipitation-chip, cellular response to heat
- NCW2 (YLR194C), Ncw2p: microarray RNA expression level
- FRE1 (YLR214W), ferric/cupric-chelate reductase: microarray RNA expression level
- YLR227W-A, gag protein: microarray RNA expression level
- HAP1 (YLR256W), Hap1p: microarray RNA expression level
- YLR256W-A, gag protein: microarray RNA expression level
- HSP60 (YLR259C), chaperone ATPase HSP60: microarray RNA expression level
- RPS28B (YLR264W), 40S ribosomal protein eS28 RPS28B: microarray RNA expression level
- CTS1 (YLR286C), chitinase: microarray RNA expression level
- EXG1 (YLR300W), glucan 1,3-beta-glucosidase: chromatin immunoprecipitation-chip, cellular response to heat; microarray RNA expression level
- CDC25 (YLR310C), Ras family guanine nucleotide exchange factor CDC25: chromatin immunoprecipitation-chip, cellular response to heat
- MRPL15 (YLR312W-A), mitochondrial 54S ribosomal protein mL57 MRPL15: chromatin immunoprecipitation-chip, cellular response to heat
- DIC1 (YLR348C), Dic1p: microarray RNA expression level
- YLR349W: microarray RNA expression level
- ILV5 (YLR355C), ketol-acid reductoisomerase: microarray RNA expression level
- RPS29A (YLR388W), 40S ribosomal protein uS14 RPS29A: microarray RNA expression level
- YLR410W-A, gag protein: microarray RNA expression level
- CTR3 (YLR411W), high-affinity Cu transporter CTR3: chromatin immunoprecipitation-chip, cellular response to heat
- INA1 (YLR413W), Ina1p: microarray RNA expression level
- PUN1 (YLR414C), Pun1p: microarray RNA expression level
- RPS1A (YLR441C), 40S ribosomal protein eS1 RPS1A: microarray RNA expression level
- RPL6B (YLR448W), 60S ribosomal protein eL6 RPL6B: microarray RNA expression level
- YLR466C-B: chromatin immunoprecipitation-chip, cellular response to heat
- RPS17A (YML024W), 40S ribosomal protein eS17 RPS17A: microarray RNA expression level
- YML039W, gag-pol fusion protein: chromatin immunoprecipitation-chip, cellular response to heat; microarray RNA expression level
- YML040W, gag protein: microarray RNA expression level
- YML045W, gag-pol fusion protein: chromatin immunoprecipitation-chip, cellular response to heat; microarray RNA expression level
- YML045W-A, gag protein: microarray RNA expression level
- SUR7 (YML052W), Sur7p: chromatin immunoprecipitation-chip, cellular response to heat
- YML053C, uncharacterized protein: chromatin immunoprecipitation-chip, cellular response to heat
- HUG1 (YML058W-A), Hug1p: microarray RNA expression level
- TEM1 (YML064C), Ras family GTPase TEM1: chromatin immunoprecipitation-chip, cellular response to heat
- DAK1 (YML070W), dihydroxyacetone kinase: microarray RNA expression level
- RPL6A (YML073C), 60S ribosomal protein eL6 RPL6A: microarray RNA expression level
- PHO84 (YML123C), phosphate transporter PHO84: microarray RNA expression level
- YMR001C-A, uncharacterized protein: chromatin immunoprecipitation-chip, cellular response to heat
- PLB2 (YMR006C), lysophospholipase: chromatin immunoprecipitation-chip, cellular response to heat; microarray RNA expression level
- PLB1 (YMR008C), lysophospholipase: chromatin immunoprecipitation-chip, cellular response to heat
- ERG5 (YMR015C), C-22 sterol desaturase: microarray RNA expression level
- EIS1 (YMR031C), Eis1p: chromatin immunoprecipitation-chip, cellular response to heat
- HOF1 (YMR032W), formin-binding protein HOF1: chromatin immunoprecipitation-chip, cellular response to heat
- CCS1 (YMR038C), copper chaperone CCS1: microarray RNA expression level
- YMR045C, gag-pol fusion protein: chromatin immunoprecipitation-chip, cellular response to heat; microarray RNA expression level
- YMR046C, gag protein: microarray RNA expression level
- YMR046W-A: microarray RNA expression level
- YMR050C, gag-pol fusion protein: microarray RNA expression level
- YMR051C, gag protein: chromatin immunoprecipitation-chip, cellular response to heat; microarray RNA expression level
- ARG7 (YMR062C), glutamate N-acetyltransferase: microarray RNA expression level
- KAR5 (YMR065W), Kar5p: microarray RNA expression level
- SNZ1 (YMR096W), pyridoxine biosynthesis protein SNZ1: microarray RNA expression level
- LAF1 (YMR102C), Laf1p: microarray RNA expression level
- ASC1 (YMR116C), 40S ribosomal protein RACK1 ASC1: microarray RNA expression level
- RPL13B (YMR142C), 60S ribosomal protein eL13 RPL13B: microarray RNA expression level
- FDO1 (YMR144W), Fdo1p: chromatin immunoprecipitation-chip, cellular response to heat
- DDR48 (YMR173W), DNA damage-responsive protein 48: microarray RNA expression level
- YMR173W-A: microarray RNA expression level
- SSO2 (YMR183C), syntaxin: chromatin immunoprecipitation-chip, cellular response to heat
- ADD37 (YMR184W), Add37p: chromatin immunoprecipitation-chip, cellular response to heat
- GCV2 (YMR189W), glycine decarboxylase subunit P: microarray RNA expression level
- SPG5 (YMR191W), Spg5p: microarray RNA expression level
- ICY1 (YMR195W), Icy1p: chromatin immunoprecipitation-chip, cellular response to heat
- VTI1 (YMR197C), v-SNARE protein VTI1: chromatin immunoprecipitation-chip, cellular response to heat
- SKY1 (YMR216C), serine/threonine protein kinase SKY1: chromatin immunoprecipitation-chip, cellular response to heat
- RPS10B (YMR230W), 40S ribosomal protein eS10 RPS10B: microarray RNA expression level
- HOR7 (YMR251W-A), Hor7p: microarray RNA expression level
- RSN1 (YMR266W), Rsn1p: microarray RNA expression level
- ADH2 (YMR303C), alcohol dehydrogenase ADH2: microarray RNA expression level
- SCW10 (YMR305C), putative family 17 glucosidase: chromatin immunoprecipitation-chip, cellular response to heat
- GAS1 (YMR307W), 1,3-beta-glucanosyltransferase GAS1: microarray RNA expression level
- YMR316C-A, uncharacterized protein: microarray RNA expression level
- DIA1 (YMR316W), Dia1p: microarray RNA expression level
- NCE103 (YNL036W), carbonate dehydratase NCE103: microarray RNA expression level
- YNL054W-A, gag protein: microarray RNA expression level
- SUN4 (YNL066W), putative glucosidase SUN4: microarray RNA expression level
- FKH2 (YNL068C), forkhead family transcription factor FKH2: chromatin immunoprecipitation-chip, cellular response to heat
- RPS7B (YNL096C), 40S ribosomal protein eS7 RPS7B: microarray RNA expression level
- NRK1 (YNL129W), ribosylnicotinamide kinase: chromatin immunoprecipitation-chip, cellular response to heat
- MFA2 (YNL145W), mating pheromone a: chromatin immunoprecipitation-chip, cellular response to heat
- YNL146W, uncharacterized protein: microarray RNA expression level
- YGP1 (YNL160W), Ygp1p: microarray RNA expression level
- PPN2 (YNL217W), putative serine/threonine-protein phosphatase: microarray RNA expression level
- ALG9 (YNL219C), dolichyl-P-Man:Man(6)GlcNAc(2)-PP-dolichol alpha-1,2-mannosyltransferase: chromatin immunoprecipitation-chip, cellular response to heat
- YNL284C-A, gag protein: microarray RNA expression level
- CLA4 (YNL298W), serine/threonine protein kinase CLA4: chromatin immunoprecipitation-chip, cellular response to heat
- TOS6 (YNL300W), Tos6p: microarray RNA expression level
- RPL18B (YNL301C), 60S ribosomal protein eL18 RPL18B: microarray RNA expression level
- RPS19B (YNL302C), 40S ribosomal protein eS19 RPS19B: microarray RNA expression level
- EGT2 (YNL327W), Egt2p: microarray RNA expression level
- THI12 (YNL332W), 4-amino-5-hydroxymethyl-2-methylpyrimidine phosphate synthase: microarray RNA expression level
- YRF1-6 (YNL339C), Y' element ATP-dependent helicase protein 1 copy 6: chromatin immunoprecipitation-chip, cellular response to heat
- RCF2 (YNR018W), Rcf2p: chromatin immunoprecipitation-chip, cellular response to heat
- DSE4 (YNR067C), endo-1,3(4)-beta-glucanase: microarray RNA expression level
- YOL014W, uncharacterized protein: chromatin immunoprecipitation-chip, cellular response to heat; microarray RNA expression level
- CMK2 (YOL016C), calmodulin-dependent protein kinase CMK2: microarray RNA expression level
- ARG1 (YOL058W), argininosuccinate synthase: microarray RNA expression level
- ADH1 (YOL086C), alcohol dehydrogenase ADH1: microarray RNA expression level
- YOL103W-A, gag protein: microarray RNA expression level
- YOL103W-B, gag-pol fusion protein: microarray RNA expression level
- NDJ1 (YOL104C), Ndj1p: microarray RNA expression level
- WSC3 (YOL105C), Wsc3p: microarray RNA expression level
- ZEO1 (YOL109W), Zeo1p: microarray RNA expression level
- SKM1 (YOL113W), putative serine/threonine protein kinase SKM1: chromatin immunoprecipitation-chip, cellular response to heat
- PTH4 (YOL114C), Pth4p: chromatin immunoprecipitation-chip, cellular response to heat
- RPL18A (YOL120C), 60S ribosomal protein eL18 RPL18A: microarray RNA expression level
- RPS19A (YOL121C), 40S ribosomal protein eS19 RPS19A: microarray RNA expression level
- PFK27 (YOL136C), 6-phosphofructo-2-kinase: microarray RNA expression level
- YOL150C: microarray RNA expression level
- GRE2 (YOL151W), methylglyoxal reductase (NADPH-dependent) GRE2: microarray RNA expression level
- ENB1 (YOL158C), Enb1p: chromatin immunoprecipitation-chip, cellular response to heat; microarray RNA expression level
- SGT2 (YOR007C), Sgt2p: microarray RNA expression level
- TIR2 (YOR010C), putative GPI-anchored mannoprotein: microarray RNA expression level
- YOR012W, uncharacterized protein: chromatin immunoprecipitation-chip, cellular response to heat
- AHC1 (YOR023C), Ahc1p: chromatin immunoprecipitation-chip, cellular response to heat
- HST3 (YOR025W), NAD-dependent histone deacetylase HST3: chromatin immunoprecipitation-chip, cellular response to heat
- STD1 (YOR047C), Std1p: chromatin immunoprecipitation-chip, cellular response to heat
- RKI1 (YOR095C), ribose-5-phosphate isomerase RKI1: microarray RNA expression level
- YOR192C-A, gag protein: microarray RNA expression level
- YOR192C-B, gag-pol fusion protein: microarray RNA expression level
- PEX27 (YOR193W), Pex27p: microarray RNA expression level
- YOR225W: microarray RNA expression level
- ISU2 (YOR226C), putative iron-binding protein ISU2: microarray RNA expression level
- WTM1 (YOR230W), transcriptional modulator: microarray RNA expression level
- RPL33B (YOR234C), 60S ribosomal protein eL33 RPL33B: microarray RNA expression level
- ENV9 (YOR246C), Env9p: chromatin immunoprecipitation-chip, cellular response to heat
- HRK1 (YOR267C), putative serine/threonine protein kinase HRK1: chromatin immunoprecipitation-chip, cellular response to heat
- RDL1 (YOR285W), thiosulfate sulfurtransferase RDL1: microarray RNA expression level
- MUM3 (YOR298W), Mum3p: chromatin immunoprecipitation-chip, cellular response to heat
- YOR342C, uncharacterized protein: microarray RNA expression level
- NDD1 (YOR372C), Ndd1p: chromatin immunoprecipitation-chip, cellular response to heat
- FIT2 (YOR382W), Fit2p: microarray RNA expression level
- FIT3 (YOR383C), Fit3p: microarray RNA expression level
- YOR385W, uncharacterized protein: microarray RNA expression level
- CIP1 (YPL014W), Cip1p: microarray RNA expression level
- IRC15 (YPL017C), Irc15p: chromatin immunoprecipitation-chip, cellular response to heat
- VTC3 (YPL019C), vacuolar transporter chaperone: microarray RNA expression level
- SUR1 (YPL057C), mannosylinositol phosphorylceramide synthase catalytic subunit SUR1: microarray RNA expression level
- HTC1 (YPL067C), Htc1p: microarray RNA expression level
- RLM1 (YPL089C), Rlm1p: chromatin immunoprecipitation-chip, cellular response to heat
- MKK2 (YPL140C), putative mitogen-activated protein kinase kinase MKK2: chromatin immunoprecipitation-chip, cellular response to heat
- FRK1 (YPL141C), protein kinase FRK1: chromatin immunoprecipitation-chip, cellular response to heat
- PEP4 (YPL154C), proteinase A: microarray RNA expression level
- PRM4 (YPL156C), pheromone-regulated protein PRM4: microarray RNA expression level
- SVS1 (YPL163C), Svs1p: microarray RNA expression level
- CUP9 (YPL177C), Cup9p: chromatin immunoprecipitation-chip, cellular response to heat
- FAS2 (YPL231W), trifunctional fatty acid synthase subunit FAS2: microarray RNA expression level
- CIN2 (YPL241C), GTPase-activating protein CIN2: chromatin immunoprecipitation-chip, cellular response to heat
- IQG1 (YPL242C), Iqg1p: chromatin immunoprecipitation-chip, cellular response to heat
- RPL36B (YPL249C-A), 60S ribosomal protein eL36 RPL36B: microarray RNA expression level
- YPL257W-A, gag protein: microarray RNA expression level
- YPL257W-B, gag-pol fusion protein: chromatin immunoprecipitation-chip, cellular response to heat; microarray RNA expression level
- DIP5 (YPL265W), dicarboxylic amino acid permease: chromatin immunoprecipitation-chip, cellular response to heat; microarray RNA expression level
- YRF1-7 (YPL283C), Y' element ATP-dependent helicase protein 1 copy 7: chromatin immunoprecipitation-chip, cellular response to heat
- YPR137C-B, gag-pol fusion protein: microarray RNA expression level
- YPR158C-D, gag-pol fusion protein: microarray RNA expression level
- YPR158W-B, gag-pol fusion protein: chromatin immunoprecipitation-chip, cellular response to heat; microarray RNA expression level
